Organism: Shigella boydii serotype 18 (strain CDC 3083-94 / BS512)

Sub-pathway: precorrin-2 from uroporphyrinogen III
Step 1 of 1: Siroheme synthase, gene cysG (SbBS512_E3744), UniProt B2U3H4, EC 2.1.1.107, 1.3.1.76, 4.99.1.4
  uroporphyrinogen III + 2 S-adenosyl-L-methionine = precorrin-2 + 2 S-adenosyl-L-homocysteine + H(+) [RHEA:32459]
  precorrin-2 + NAD(+) = sirohydrochlorin + NADH + 2 H(+) [RHEA:15613]
  siroheme + 2 H(+) = sirohydrochlorin + Fe(2+) [RHEA:24360]
  Evidence for the pathway: by sequence model

Sub-pathway: sirohydrochlorin from precorrin-2
Step 1 of 1: Siroheme synthase, gene cysG (SbBS512_E3744), UniProt B2U3H4, EC 2.1.1.107, 1.3.1.76, 4.99.1.4
  uroporphyrinogen III + 2 S-adenosyl-L-methionine = precorrin-2 + 2 S-adenosyl-L-homocysteine + H(+) [RHEA:32459]
  precorrin-2 + NAD(+) = sirohydrochlorin + NADH + 2 H(+) [RHEA:15613]
  siroheme + 2 H(+) = sirohydrochlorin + Fe(2+) [RHEA:24360]
  Function: Multifunctional enzyme that catalyzes the SAM-dependent methylations of uroporphyrinogen III at position C-2 and C-7 to form precorrin-2 via precorrin-1. Then it catalyzes the NAD-dependent ring dehydrogenation of precorrin-2 to yield sirohydrochlorin. Finally, it catalyzes the ferrochelation of sirohydrochlorin to yield siroheme.
  Evidence for the pathway: by sequence model

Sub-pathway: siroheme from sirohydrochlorin
Step 1 of 1: Siroheme synthase, gene cysG (SbBS512_E3744), UniProt B2U3H4, EC 2.1.1.107, 1.3.1.76, 4.99.1.4
  uroporphyrinogen III + 2 S-adenosyl-L-methionine = precorrin-2 + 2 S-adenosyl-L-homocysteine + H(+) [RHEA:32459]
  precorrin-2 + NAD(+) = sirohydrochlorin + NADH + 2 H(+) [RHEA:15613]
  siroheme + 2 H(+) = sirohydrochlorin + Fe(2+) [RHEA:24360]
  Evidence for the pathway: by sequence model

Pathway: siroheme biosynthesis (porphyrin-containing compound metabolism) in Shigella boydii serotype 18 (strain CDC 3083-94 / BS512).
